Decreased, serotonin transporter activity leads to Decreased, intracellular serotonin
Key event relationship 1431, AOP-Wiki
Upstream event: Decreased, serotonin transporter activity
Downstream event: Decreased, intracellular serotonin

Part of:
- Network of SSRIs (selective serotonin reuptake inhibitors) (AOP 214)
- Mental stress to depression (AOP 221)
- Mental stress to agitation (AOP 222)
- SSRI (Selective serotonin reuptake inhibitor) to hypertension (AOP 226)